MNXR201433: reaction in the MetaNetX namespace

Reaction: a fatty acyl-CoA (MNXM1371183) + 3-oxosphinganine (MNXM559) = N-acyl-3-oxosphinganine (MNXM1561107) + CoA (MNXM727276)
Not balanced or not checked.

The same reaction in each source database:
- Rhea 70359: 3-oxosphinganine + a fatty acyl-CoA = N-acyl-3-oxosphinganine + CoA + H(+)
